iUMNK88_1353: Urea Cycle
Organism: Escherichia coli UMNK88
1 reaction and 3 genes.

reaction | equation | compartment | EC | gene rule | PMID
Urease | H2O + 2 H+ + Urea → CO2 + 2 Ammonium | cytosol | 3.5.1.5 | ureB [UMNK88_1200] and ureC [UMNK88_1201] and ureA [UMNK88_1199] | -

Genes: ureB, ureC, ureA